Ortholog: uncharacterized protein
KEGG ortholog K09934

Genes in model organisms
- Escherichia coli K-12 MG1655: yfaT
- Pseudomonas aeruginosa PAO1: PA4490
